Pathway figure: Current models of lipoate attachment and synthesis
Paper: The Escherichia coli lipB Gene Encodes Lipoyl (Octanoyl)-Acyl Carrier Protein:Protein Transferase. Sean W. Jordan, et al. J Bacteriol. 2003 Mar;185(5):1582-1589. PMC148080, F1
Possible Homo sapiens genes, matched automatically to the figure's text: MFAP1

Caption: Current models of lipoate attachment and synthesis. (A) Lipoate ligase reaction that utilizes exogenous sources of lipoic acid and octanoic acid. (B) Current model of lipoic acid synthesis and attachment. The sulfur insertion step is catalyzed by LipA. LipB then transfers the lipoate moiety from lipoyl-ACP to the lipoyl domains. However, an additional pathway is not precluded in which LipB transfers octanoate from ACP to the lipoyl domain to form the octanoyl-domain, which is recognized as a substrate for LipA-catalyzed sulfur insertion.
